Protein complexes predicted from mass spectrometry experiments, hu.MAP 3.0, confidence level 2 of 6 (1 is the highest)
Organism: Homo sapiens

Complex 06709.1: RPP40, RPP14, POP4, RPP38, RPP30, ENOX2, RMP24, ENOX1, POP5, RPP25, RPP21
Complex 06710.1: H2BC18, ZC3H10
Complex 06711.1: CCDC66, RASA1, VLDLR, ANKRD36B, ZNF594, CHD7
Complex 06712.1: RGS20, RGS19, TTC7B, METTL26, DPP3, NARF
Complex 06713.1: AGRP, OGN, TRIP11, C8orf34, HMBOX1, ASB7
Complex 06714.1: RTCA, ADAM7
Complex 06715.1: GPANK1, ZNF786, TOPORS
Complex 06716.1: CELSR3, PSG8
Complex 06717.1: AXDND1, SLC39A5, UNC5B, CYSTM1
Complex 06718.1: CYP2D6, ATRAID
Complex 06719.1: C1GALT1C1, SLC39A8
Complex 06720.1: HERC2, PRIMPOL, MAP7D2, SPZ1, ZNF286A, USP16
Complex 06721.1: PAX6, KCNC1, KCNC3, TNS1
Complex 06722.1: TMEM167B, BZW2
Complex 06723.1: CACNG1, TMEM222
Complex 06724.1: MATN2, CFB, APOC3, ITIH1, THBS4, ADSS1
Complex 06725.1: ACTBL2, TWF2, SSH1
Complex 06726.1: PLRG1, AQR, CDC40, SNRNP200, BCAS2, PRPF6, SLU7, SYF2, GCFC2, BUD31, SNW1, DHX8, CWF19L2, PRPF8, RAB43, C1orf52, LINS1, CCDC12, CACTIN, KIAA1143, PPWD1, SNRNP40, ZNF830, USB1, GPATCH1, DDX23, YJU2, CRNKL1, DHX35, XAB2, RBM22, TFIP11, ISY1, PPIE, PPIL1, FAM32A, PAXBP1
Complex 06727.1: ATP7A, PKN1, CCHCR1, COG6
Complex 06728.1: SMARCA1, RBBP4, BPTF, SHPRH, RBBP7, PWWP2B, ZBTB2, CHD5, GATAD2B, ZNF512B
Complex 06729.1: TIMM50, SRPRB
Complex 06730.1: CCDC88B, CD2BP2, IK
Complex 06731.1: G0S2, ANKRD54, AGTRAP
Complex 06732.1: PPP5C, ANKK1
Complex 06733.1: MCCC1, MCCC2
Complex 06734.1: MTSS1, RILPL1, MTSS2, BCL9L
Complex 06735.1: SLCO6A1, RNASE7, THAP10
Complex 06736.1: FCN3, OAF
Complex 06737.1: DPP4, CXCL17, RPTN, VSIG10L, FNDC5, C1orf116
Complex 06738.1: IKBKB, MAP3K14, IKBKG
Complex 06739.1: EPN2, CRTC2, CRTC3, EPN3, EPN1, NUMBL
Complex 06740.1: SLC1A1, SLC1A4, NUMB, DNAJC19, TVP23C, SLC25A21, CXCL16, NUMBL
Complex 06741.1: G6PD, FAM133A
Complex 06742.1: BTN1A1, DKK4
Complex 06743.1: PVR, RAB35, Q1AE95
Complex 06744.1: PCDHGA12, NPAP1
Complex 06745.1: B1ALY0, HMGCL, FPGS
Complex 06746.1: POLE2, POLE, DRAP1, POLE4, POLE3, CHRAC1
Complex 06747.1: CDK13, CAAP1
Complex 06748.1: ZNF92, ZNF169, RBAK
